Reaction: 3-Bromo-4-hydroxy-6-oxo-hepta-2,4-dienedioic acid = H(+) + 3-bromogentisate + O2
Mass and charge balanced.

The same reaction in each source database:
- SABIO-RK: O2 + 3-Bromogentisate = 3-Bromo-4-hydroxy-6-oxo-hepta-2,4-dienedioic acid

Names: gentisate 1,2-dioxygenase
EC numbers: 1.13.11.4 (gentisate 1,2-dioxygenase)
Source identifiers: SABIO-RK 12869
MetaNetX MNXR131554
